MIBiG BGC0002913: kitaniitetronin A, kitaniitetronin B, kitaniitetronin C, kitaniitetronin D and 3 more

Organism: Kitasatospora cineracea DSM 44781 (NCBI taxon 88074)
Biosynthetic class: NRPS, Type I; PKS, Type I
Locus: NZ_RKQG01000001, positions 5699059-5721528. Evidence linking the locus to the compound: Heterologous expression [doi:10.1021/acs.orglett.3c00103]
Annotation: completeness complete, quality high, entry pending.

Compounds
- kitaniitetronin A:  C9H14O3, 170.0943 Da; class Linear polyketide; moieties tetronate; SMILES CCCCC1=C(O)[C@@H](C)OC1=O; structure evidence: NMR [doi:10.1021/acs.orglett.3c00103]
- kitaniitetronin B: C10H16O3, 184.1099 Da; class Linear polyketide; moieties tetronate; SMILES CCC(C)CC1=C(O)[C@@H](C)OC1=O; structure evidence: NMR [doi:10.1021/acs.orglett.3c00103]
- kitaniitetronin C: C10H16O3, 184.1099 Da; class Linear polyketide; moieties tetronate; SMILES CC(C)CCC1=C(O)[C@@H](C)OC1=O; structure evidence: NMR [doi:10.1021/acs.orglett.3c00103]
- kitaniitetronin D: C10H16O3, 184.1099 Da; class Linear polyketide; moieties tetronate; SMILES O=C1O[C@H](C)C(O)=C1CCCCC; structure evidence: NMR [doi:10.1021/acs.orglett.3c00103]
- kitaniitetronin E: C11H18O3, 198.1256 Da; class Linear polyketide; moieties tetronate; SMILES O=C1O[C@H](C)C(O)=C1CCCCCC; structure evidence: NMR [doi:10.1021/acs.orglett.3c00103]
- kitaniitetronin F:  C10H12O3, 180.0786 Da; class Linear polyketide; SMILES O=C1O[C@H](C)C(O)=C1CCCC#C; structure evidence: NMR [doi:10.1021/acs.orglett.3c00103]
- kitaniitetronin G: also called DOI: 10.1021/acs.orglett.3c00103; C12H12O3, 204.0786 Da; class Linear polyketide; SMILES O=C1O[C@H](C)C(O)=C1CC2=CC=CC=C2; structure evidence: NMR [doi:10.1021/acs.orglett.3c00103]

Genes, in cluster order
- orf-1 (EDD38_RS25300, WP_123819642.1): hypothetical protein
- kntA (EDD38_RS25305, WP_123819643.1): Regulator. predicted role: regulatory
- kntG (EDD38_RS41545, WP_279633987.1): ATP-binding cassette domain-containing protein. predicted role: transport; EC 7.-.-.-
- kntC (EDD38_RS25315, WP_123819644.1): NRPS. predicted role: biosynthetic; domain order AMP-binding - PCP - Condensation_LCL - CAL_domain - PKS_KR - PCP
- kntD (EDD38_RS25320, WP_244260025.1): PKS. predicted role: biosynthetic; domain order PKS_KS(Hybrid-KS) - PKS_AT - PCP - Thioesterase
- kntF (EDD38_RS38920, WP_162870089.1): MbtH
- kntE (EDD38_RS25330, WP_123819646.1): CCR. predicted role: biosynthetic, additional; domain order PKS_ER; EC 1.3.1.85
- orf-2 (EDD38_RS25335, WP_244260026.1): FAD-binding protein
- orf-3 (EDD38_RS25340, WP_123819647.1): 3-carboxy-cis, cis-muconate cycloisomerase. predicted role: biosynthetic, additional; EC 5.5.1.2
- orf-4 (EDD38_RS25345, WP_123819648.1): hypothetical protein
- kntB (EDD38_RS25350, WP_123819649.1): Acyltransferase. predicted role: biosynthetic, additional; EC 2.3.-.-

References: doi:10.1021/acs.orglett.3c00103